Reaction: AMP + Hexacyanoferrate(III) + Sulfite <-> Hexacyanoferrate(II) + Adenylyl sulfate (SABIO-RK)
MetaNetX Reaction: MNXR172284

Desulfovibrio gigas: adenylyl-sulfate reductase (EC 1.8.99.2).
  - Sulfite + Hexacyanoferrate(III) + AMP => Adenylyl sulfate + Hexacyanoferrate(II); rate law Michaelis-Menten; pH 7.6; concentration(AMP) 0 to 0.0033 M, Km(AMP) 0.00016 M, concentration(Sulfite) 0.0033 M, concentration(Hexacyanoferrate(III)) 0.0013 M
  - AMP + Hexacyanoferrate(III) + Sulfite => Adenylyl sulfate + Hexacyanoferrate(II); rate law Michaelis-Menten; pH 7.6; concentration(AMP) 0.0033 M, concentration(Hexacyanoferrate(III)) 0.0013 M, concentration(Sulfite) 0 to 0.0033 M, Km(Sulfite) 0.00034 M
Also curated for: Desulfovibrio gigas EC 1.8.99.2 adenylyl-sulfate reductase (PMID 2158885).